Curated chemical-gene interactions, Comparative Toxicogenomics Database
Organism: Mus musculus

Effects on cell and tissue processes:
- [2-chloroethyl ethyl sulfide affects metabolic process] which results in decreased abundance of the compound, in Plasma (PMID 34534560)
- [Podophyllotoxin affects pyrimidine nucleoside metabolic process] which results in increased abundance of the compound, in Heart (PMID 39706312)

Compound: Deoxyuridine (MeSH D003857)
